Source: MetaCyc pathway diagram

Processes:
1. an apo-rhodopsin Rh1 + an 11-cis-3-hydroxyretinal-[retinoid-binding protein] => H+ + H2O + a rhodopsin Rh1 + a retinoid-binding protein
2. a metarhodopsin Rh1 + hν => a rhodopsin Rh1
3. hν + a rhodopsin Rh1 => a metarhodopsin Rh1
4. H+ + a retinoid-binding protein + a metarhodopsin Rh1 + H2O => an all-trans-3-hydroxyretinal-[retinoid-binding protein] + an apo-rhodopsin Rh1
5. NADPH + an all-trans-3-hydroxyretinal-[retinoid-binding protein] + H+ => an all-trans-3-hydroxyretinol-[retinoid-binding protein] + NADP+
   catalysed by: CG4899
6. an all-trans-3-hydroxyretinol-[retinoid-binding protein] => an 11-cis-3-hydroxyretinol-[retinoid-binding protein]
7. an 11-cis-3-hydroxyretinol-[retinoid-binding protein] + NADP+ => an 11-cis-3-hydroxyretinal-[retinoid-binding protein] + H+ + NADPH
   catalysed by: RdhB

Pathway name: the visual cycle (insects)

Identifier: PWY-7042
